Olfr107 (MGI:MGI:2177490)
GO-CAM causal activity model. Organism: Mus musculus.

Annotated activities:
- Or1o1 acts causally upstream of or within G protein-coupled receptor signaling pathway [sequence alignment: PMID 14611657]
- Or1o1 acts causally upstream of or within sensory perception of smell [sequence alignment: PMID 14611657]
- Or1o1 has olfactory receptor activity [sequence alignment: PMID 14611657]
Other statements:
- Or1o1 (located in membrane) [sequence alignment: PMID 14611657]